Regulon: SO1758 regulon
Species: Shewanella woodyi ATCC 51908
Database: RegPrecise 3
Regulator family: [Other]
Regulator locus tag: Swoo_3142
Regulog: SO1758 - Shewanellaceae
Regulator type: Transcription factor
Regulation mode: repressor
Size: 1 genes in 1 operons
Method: comparative genomics reconstruction; positions are relative to the first gene's start codon

Regulated operons:
Operon SO1756
  Site: ACTGACACTATGGTGTCAGT at -100 (score 6.8)
  SO1756 (Swoo_3144): Glyoxalase family protein
